staphyloferrin A synthase
EC 6.3.2.57
Class: Ligases > Forming carbon-nitrogen bonds > Acid-D-amino-acid ligases (peptide synthases)
Systematic name: N5-[(S)-citryl]-D-ornithine:citrate ligase (staphyloferrin A-forming)
Also called: sfnaB (gene name)

## Reaction
* ATP + N5-[(S)-citryl]-D-ornithine + citrate = AMP + diphosphate + staphyloferrin A

## Reactions in KEGG
* N5-Citryl-D-ornithine + Citrate + ATP <=> Staphyloferrin A + AMP + Diphosphate (R12354)

## Substrates
* ATP; N5-[(S)-citryl]-D-ornithine; citrate

## Products
* AMP; diphosphate; staphyloferrin A

## Pathways
* Biosynthesis of various other secondary metabolites (map00997)
* Metabolic pathways (map01100)
* Biosynthesis of secondary metabolites (map01110)

## Comment
* Requires Mg2+. The enzyme, characterized from the bacterium Staphylococcus aureus, catalyses the last step in the biosynthesis of the siderophore staphyloferrin A. It belongs to a class of siderophore synthases known as type A nonribosomal peptide synthase-independent synthases (NIS). Type A NIS enzymes are responsible for the formation of amide or ester bonds between polyamines or amino alcohols and a prochiral carboxyl group of citrate. The enzyme forms a citrate adenylate intermediate prior to ligation.

## Orthologs
* staphyloferrin A synthase (sfnaB, K23447)

## History
* EC 6.3.2.57 created 2019

## References
* Cotton JL et al. Identification and characterization of the Staphylococcus aureus gene cluster coding for staphyloferrin A. Biochemistry 48:1025-35 (2009) PMID:19138128
